Carrageenan (part 2 of 2)
Rattus norvegicus, Comparative Toxicogenomics Database, MeSH D002351

- Dexamethasone inhibits the reaction [Carrageenan results in increased cell-cell adhesion], in Mesentery, Blood Vessels (PMID 28559105)
- myrtenol inhibits the reaction [Carrageenan results in increased cell-cell adhesion], in Mesentery, Blood Vessels (PMID 28559105)
- Carrageenan results in increased cellular nitrogen compound biosynthetic process, in Pleura, Macrophages (PMID 9890637)
- [Carrageenan results in increased cellular nitrogen compound biosynthetic process] which results in increased abundance of Nitrates, in Pleura, Macrophages (PMID 9890637)
- [Carrageenan results in increased cellular nitrogen compound biosynthetic process] which results in increased abundance of Nitrites, in Pleura, Macrophages (PMID 9890637)
- caffeic acid phenethyl ester inhibits the reaction [[Carrageenan affects cholesterol metabolic process] which results in increased abundance of Cholesterol Esters], in Foot (PMID 34789018)
- Carrageenan affects cholesterol metabolic process, in Foot (PMID 34789018)
- [Carrageenan affects cholesterol metabolic process] which results in increased abundance of Cholesterol Esters, in Foot (PMID 34789018)
- Indomethacin inhibits the reaction [[Carrageenan affects cholesterol metabolic process] which results in increased abundance of Cholesterol Esters], in Foot (PMID 34789018)
- caffeic acid phenethyl ester inhibits the reaction [[Carrageenan affects homeostasis of number of cells] which results in decreased erythrocyte homeostasis], in Blood, Erythrocytes (PMID 34789018)
- [Carrageenan affects homeostasis of number of cells] which results in decreased erythrocyte homeostasis, in Blood, Erythrocytes (PMID 34789018)
- Indomethacin inhibits the reaction [[Carrageenan affects homeostasis of number of cells] which results in decreased erythrocyte homeostasis], in Blood, Erythrocytes (PMID 34789018)
- Carrageenan results in decreased glutathione biosynthetic process, in Prostate (PMID 28844677)
- procyanidin B2 inhibits the reaction [Carrageenan results in decreased glutathione biosynthetic process], in Prostate (PMID 28844677)
- caffeic acid phenethyl ester inhibits the reaction [[Carrageenan affects glutathione metabolic process] which results in decreased abundance of Glutathione], in Foot (PMID 34789018)
- Carrageenan affects glutathione metabolic process, in Foot (PMID 34789018)
- [Carrageenan affects glutathione metabolic process] which results in decreased abundance of Glutathione, in Foot (PMID 34789018)
- Indomethacin inhibits the reaction [[Carrageenan affects glutathione metabolic process] which results in decreased abundance of Glutathione], in Foot (PMID 34789018)
- caffeic acid phenethyl ester inhibits the reaction [Carrageenan results in decreased glutathione peroxidase activity], in Foot (PMID 34789018)
- Carrageenan results in decreased glutathione peroxidase activity, in Foot (PMID 34789018)
- Indomethacin inhibits the reaction [Carrageenan results in decreased glutathione peroxidase activity], in Foot (PMID 34789018)
- caffeic acid phenethyl ester inhibits the reaction [Carrageenan results in increased heat generation], in Foot (PMID 34789018)
- Carrageenan results in increased heat generation, in Foot (PMID 34789018)
- adelmidrol inhibits the reaction [Carrageenan results in increased hemoglobin biosynthetic process], in Tissues (PMID 18429935)
- Carrageenan results in increased hemoglobin biosynthetic process, in Tissues (PMID 18429935)
- caffeic acid phenethyl ester inhibits the reaction [Carrageenan affects hemoglobin metabolic process], in Blood (PMID 34789018)
- Carrageenan affects hemoglobin metabolic process, in Blood (PMID 34789018)
- Indomethacin inhibits the reaction [Carrageenan affects hemoglobin metabolic process], in Blood (PMID 34789018)
- caffeic acid phenethyl ester inhibits the reaction [[Carrageenan affects homeostasis of number of cells] which affects neutrophil homeostasis], in Blood, Neutrophils (PMID 34789018)
- caffeic acid phenethyl ester inhibits the reaction [[Carrageenan affects homeostasis of number of cells] which affects platelet formation], in Blood Platelets (PMID 34789018)
- caffeic acid phenethyl ester inhibits the reaction [[Carrageenan affects homeostasis of number of cells] which results in increased leukocyte homeostasis], in Blood, Leukocytes (PMID 34789018)
- Carrageenan affects homeostasis of number of cells, in Blood (PMID 34789018)
- [Carrageenan affects homeostasis of number of cells] which affects neutrophil homeostasis, in Blood, Neutrophils (PMID 34789018)
- [Carrageenan affects homeostasis of number of cells] which affects platelet formation, in Blood Platelets (PMID 34789018)
- [Carrageenan affects homeostasis of number of cells] which results in increased leukocyte homeostasis, in Blood, Leukocytes (PMID 34789018)
- Indomethacin inhibits the reaction [[Carrageenan affects homeostasis of number of cells] which affects neutrophil homeostasis], in Blood, Neutrophils (PMID 34789018)
- Indomethacin inhibits the reaction [[Carrageenan affects homeostasis of number of cells] which affects platelet formation], in Blood Platelets (PMID 34789018)
- Indomethacin inhibits the reaction [[Carrageenan affects homeostasis of number of cells] which results in increased leukocyte homeostasis], in Blood, Leukocytes (PMID 34789018)
- argan oil inhibits the reaction [Carrageenan results in increased inflammatory response], in Foot (PMID 31573102)
- caffeic acid phenethyl ester inhibits the reaction [Carrageenan results in increased inflammatory response], in Foot (PMID 34789018)
- cannabidiolic acid inhibits the reaction [Carrageenan results in increased inflammatory response], in Foot (PMID 30225659)
- cannabidiolic acid promotes the reaction [Dronabinol inhibits the reaction [Carrageenan results in increased inflammatory response]], in Foot (PMID 30225659)
- Carrageenan affects inflammatory response (PMID 22236721)
- Carrageenan results in increased inflammatory response, in Foot (PMID 30225659, 31573102, 34789018)
- Dronabinol inhibits the reaction [Carrageenan results in increased inflammatory response], in Foot (PMID 30225659)
- Dronabinol promotes the reaction [cannabidiolic acid inhibits the reaction [Carrageenan results in increased inflammatory response]], in Foot (PMID 30225659)
- Ketoprofen inhibits the reaction [Carrageenan affects inflammatory response] (PMID 22236721)
- sodium arsenite inhibits the reaction [Ketoprofen inhibits the reaction [Carrageenan affects inflammatory response]] (PMID 22236721)
- Carrageenan results in increased leukocyte chemotaxis involved in inflammatory response, in Lung, Leukocytes (PMID 21549112)
- IMMLG5521 inhibits the reaction [Carrageenan results in increased leukocyte chemotaxis involved in inflammatory response], in Lung, Leukocytes (PMID 21549112)
- Carrageenan results in increased leukocyte tethering or rolling, in Mesentery, Blood Vessels (PMID 28559105)
- Dexamethasone inhibits the reaction [Carrageenan results in increased leukocyte tethering or rolling], in Mesentery, Blood Vessels (PMID 28559105)
- myrtenol inhibits the reaction [Carrageenan results in increased leukocyte tethering or rolling], in Mesentery, Blood Vessels (PMID 28559105)
- Carrageenan results in increased lipid catabolic process, in Prostate (PMID 28844677)
- procyanidin B2 inhibits the reaction [Carrageenan results in increased lipid catabolic process], in Prostate (PMID 28844677)
- caffeic acid phenethyl ester inhibits the reaction [[Carrageenan results in increased lipid oxidation] which results in increased abundance of Malondialdehyde], in Foot (PMID 34789018)
- Carrageenan results in increased lipid oxidation, in Foot (PMID 34789018)
- [Carrageenan results in increased lipid oxidation] which results in increased abundance of Malondialdehyde, in Foot (PMID 34789018)
- Indomethacin inhibits the reaction [[Carrageenan results in increased lipid oxidation] which results in increased abundance of Malondialdehyde], in Foot (PMID 34789018)
- caffeic acid phenethyl ester inhibits the reaction [Carrageenan results in decreased locomotion involved in locomotory behavior], in Foot (PMID 34789018)
- Carrageenan results in decreased locomotion involved in locomotory behavior, in Foot (PMID 34789018)
- Indomethacin inhibits the reaction [Carrageenan results in decreased locomotion involved in locomotory behavior], in Foot (PMID 34789018)
- adelmidrol inhibits the reaction [Carrageenan results in increased mast cell degranulation], in Tissues (PMID 18429935)
- Carrageenan results in increased mast cell degranulation, in Tissues (PMID 18429935)
- Carrageenan affects NAD metabolic process, in Pleura, Macrophages (PMID 9890637)
- [Carrageenan affects NAD metabolic process] which results in decreased abundance of NAD, in Pleura, Macrophages (PMID 9890637)
- manganese(III)-tetrakis(4-benzoic acid)porphyrin inhibits the reaction [Carrageenan affects NAD metabolic process], in Pleura, Macrophages (PMID 9890637)
- manganese(III)-tetrakis(4-benzoic acid)porphyrin inhibits the reaction [[Carrageenan affects NAD metabolic process] which results in decreased abundance of NAD], in Pleura, Macrophages (PMID 9890637)
- Carrageenan results in increased neutrophil extravasation, in Exudates and Transudates (PMID 7542281)
- Colchicine inhibits the reaction [Carrageenan results in increased neutrophil extravasation], in Exudates and Transudates (PMID 7542281)
- Dexamethasone inhibits the reaction [Carrageenan results in increased neutrophil extravasation], in Exudates and Transudates (PMID 7542281)
- Carrageenan affects nitric oxide metabolic process, in Tissues, Cells, Cultured (PMID 18429935)
- [Carrageenan affects nitric oxide metabolic process] which results in increased secretion of Nitrates, in Tissues, Cells, Cultured (PMID 18429935)
- [Carrageenan affects nitric oxide metabolic process] which results in increased secretion of Nitrites, in Tissues, Cells, Cultured (PMID 18429935)
- Carrageenan results in increased peptidyl-tyrosine modification, in Lung (PMID 9890637)
- manganese(III)-tetrakis(4-benzoic acid)porphyrin inhibits the reaction [Carrageenan results in increased peptidyl-tyrosine modification], in Lung (PMID 9890637)
- 3-methylquercetin inhibits the reaction [Carrageenan affects positive regulation of acute inflammatory response], in Foot (PMID 23774260)
- Carrageenan affects positive regulation of acute inflammatory response, in Foot (PMID 23774260)
- Carrageenan results in increased positive regulation of cellular extravasation, in Leukocytes, Subcutaneous Tissue (PMID 10101034)
- Carrageenan results in decreased positive regulation of cellular respiration, in Pleura, Macrophages, Mitochondria (PMID 9890637)
- manganese(III)-tetrakis(4-benzoic acid)porphyrin inhibits the reaction [Carrageenan results in decreased positive regulation of cellular respiration], in Pleura, Macrophages, Mitochondria (PMID 9890637)
- Carrageenan results in increased positive regulation of cytokine production involved in immune response, in Lung (PMID 21549112)
- IMMLG5521 inhibits the reaction [Carrageenan results in increased positive regulation of cytokine production involved in immune response], in Lung (PMID 21549112)
- Carrageenan results in increased positive regulation of granulocyte chemotaxis, in Pleural Cavity (PMID 9890637)
- manganese(III)-tetrakis(4-benzoic acid)porphyrin inhibits the reaction [Carrageenan results in increased positive regulation of granulocyte chemotaxis], in Pleural Cavity (PMID 9890637)
- apigenin-6,8-di-C-glycopyranoside inhibits the reaction [Carrageenan results in increased positive regulation of inflammatory response], in Foot (PMID 21608987)
- Carrageenan results in increased positive regulation of inflammatory response, in Foot (PMID 21608987)
- Carrageenan results in increased positive regulation of reactive oxygen species biosynthetic process, in Pleura, Macrophages (PMID 9890637)
- [Carrageenan results in increased positive regulation of reactive oxygen species biosynthetic process] which results in increased abundance of Peroxynitrous Acid, in Pleura, Macrophages (PMID 9890637)
- manganese(III)-tetrakis(4-benzoic acid)porphyrin inhibits the reaction [Carrageenan results in increased positive regulation of reactive oxygen species biosynthetic process], in Pleura, Macrophages (PMID 9890637)
- manganese(III)-tetrakis(4-benzoic acid)porphyrin inhibits the reaction [[Carrageenan results in increased positive regulation of reactive oxygen species biosynthetic process] which results in increased abundance of Peroxynitrous Acid], in Pleura, Macrophages (PMID 9890637)
- [2-(4-(2-carboxyethyl)phenethylamino)-5'-N-ethylcarboxamidoadenosine co-treated with Carrageenan] affects prostaglandin biosynthetic process, in Plasma (PMID 27188793)
- Carrageenan affects prostaglandin biosynthetic process, in Plasma (PMID 27188793)
- nimesulide affects the reaction [[2-(4-(2-carboxyethyl)phenethylamino)-5'-N-ethylcarboxamidoadenosine co-treated with Carrageenan] affects prostaglandin biosynthetic process], in Plasma (PMID 27188793)
- Aspirin inhibits the reaction [Carrageenan results in increased prostaglandin production involved in inflammatory response], in Subcutaneous Tissue (PMID 10101034)
- Aspirin inhibits the reaction [Carrageenan results in increased prostaglandin production involved in inflammatory response], in Stomach (PMID 10101034)
- Aspirin inhibits the reaction [[Carrageenan results in increased prostaglandin production involved in inflammatory response] which results in increased secretion of Dinoprostone], in Subcutaneous Tissue (PMID 10101034)
- Aspirin inhibits the reaction [[Carrageenan results in increased prostaglandin production involved in inflammatory response] which results in increased secretion of Dinoprostone], in Stomach (PMID 10101034)
- Carrageenan results in increased prostaglandin production involved in inflammatory response, in Subcutaneous Tissue (PMID 10101034)
- Carrageenan results in increased prostaglandin production involved in inflammatory response, in Stomach (PMID 10101034)
- [Carrageenan results in increased prostaglandin production involved in inflammatory response] which results in increased secretion of Dinoprostone, in Subcutaneous Tissue (PMID 10101034)
- [Carrageenan results in increased prostaglandin production involved in inflammatory response] which results in increased secretion of Dinoprostone, in Stomach (PMID 10101034)
- triflusal inhibits the reaction [Carrageenan results in increased prostaglandin production involved in inflammatory response], in Subcutaneous Tissue (PMID 10101034)
- triflusal inhibits the reaction [Carrageenan results in increased prostaglandin production involved in inflammatory response], in Stomach (PMID 10101034)
- triflusal inhibits the reaction [[Carrageenan results in increased prostaglandin production involved in inflammatory response] which results in increased secretion of Dinoprostone], in Subcutaneous Tissue (PMID 10101034)
- triflusal inhibits the reaction [[Carrageenan results in increased prostaglandin production involved in inflammatory response] which results in increased secretion of Dinoprostone], in Stomach (PMID 10101034)
- 1,3-dimethoxy-5-methyl-2-(3-methyl-6-(1-methylethenyl)-2-cyclohexen-1-yl)benzene inhibits the reaction [O-1602 compound inhibits the reaction [[Carrageenan co-treated with Kaolin] results in increased sensory perception of pain]], in Knee Joint (PMID 21683763)
- [Carrageenan co-treated with Kaolin] results in increased sensory perception of pain, in Knee Joint (PMID 21683763)
- O-1602 compound inhibits the reaction [[Carrageenan co-treated with Kaolin] results in increased sensory perception of pain], in Knee Joint (PMID 21683763)
- Carrageenan results in decreased superoxide dismutase activity, in Prostate (PMID 28844677)
- procyanidin B2 inhibits the reaction [Carrageenan results in decreased superoxide dismutase activity], in Prostate (PMID 28844677)
- caffeic acid phenethyl ester inhibits the reaction [Carrageenan results in decreased superoxide metabolic process], in Foot (PMID 34789018)
- Carrageenan results in decreased superoxide metabolic process, in Foot (PMID 34789018)
- Indomethacin inhibits the reaction [Carrageenan results in decreased superoxide metabolic process], in Foot (PMID 34789018)
- caffeic acid phenethyl ester inhibits the reaction [[Carrageenan affects triglyceride metabolic process] which results in decreased abundance of Triglycerides], in Foot (PMID 34789018)
- Carrageenan affects triglyceride metabolic process, in Foot (PMID 34789018)
- [Carrageenan affects triglyceride metabolic process] which results in decreased abundance of Triglycerides, in Foot (PMID 34789018)
- Carrageenan results in increased vasodilation, in Subcutaneous Tissue (PMID 10101034)
